Caption: A simplified diagram of the regulation of ASK1-mediated apoptosis by thioredoxin (Trx) and peroxiredoxin (Prx). Aβ (amyloid β); ASK1 (apoptosis signal-regulating kinase 1); FAD (flavin adenine dinucleotide); Fas (apoptotic receptor); JNK (c-Jun NH2-terminal kinases); MKP (MAPK phosphatases); NADP (nicotinamide adenine dinucleotide phosphate); P (protein); TNF (tumour necrosis factor α); ROS (reactive oxygen species); TrxR (thioredoxin reductase); ? (means that this pathway is still unexplored); → (activation); ⊸ (inhibition). Compounds in yellow boxes are inhibitors.
Paper: Potential Role of Phenolic Extracts of Mentha in Managing Oxidative Stress and Alzheimer’s Disease. Doaa M. Hanafy, et al. Antioxidants (Basel). 2020 Jul;9(7):631. PMC7402171, F2
Pathway figure: Simplified diagram of the regulation of ASK1-mediated apoptosis by thioredoxin (Trx) and peroxiredoxin (Prx)
